MNXR143742: anthraquinone-specific glucosyltransferase

Reaction: UDP (MNXM1102128) + glucosyloxyanthraquinone (MNXM6149) = UDP-alpha-D-glucose (MNXM1364019) + hydroxyanthraquinones (MNXM42011)
Not balanced or not checked.
EC numbers: 2.4.1.181 (hydroxyanthraquinone glucosyltransferase)

The same reaction in each source database:
- MetaCyc 2.4.1.181-RXN: UDP-alpha-D-glucose + a hydroxyanthraquinone => UDP + a glucosyloxyanthraquinone
- ModelSEED rxn17545 (anthraquinone-specific glucosyltransferase; 2.4.1.181-RXN.c; UDP-glucose:hydroxyanthraquinone O-glucosyltransferase; hydroxyanthraquinone glucosyltransferase; uridine diphosphoglucose-anthraquinone glucosyltransferase): Hydroxyanthraquinones + UDP-GLUCOSE = UDP + A-GLUCOSYLOXYANTHRAQUINONE
- ModelSEED rxn41529: UDP-glucose + Hydroxyanthraquinones = UDP + A-GLUCOSYLOXYANTHRAQUINONE
